Organism: Homo sapiens
Source: CellChatDB, functional category of intercellular communication
Parent category: receptor regulator

Members (14):
1. BAMBI, BOC, CDON, ENG, GAS1, KL, KLB, LRP2, NGFR, NRP1, NRP2, ROR1, ROR2, RYK

Category: activating cofactor